enviPath rule 1-Hydroxyfuran derivative > 4-Oxopentanoate derivative: [#6:6]-[c;R1:5]1[c:4][c:3][c:2](-[#8:1]([H]))[o:7]1>>[#6:6]-[#6:5](=[O:7])-[#6:4]-[#6:3]-[#6:2](-[#8-])=[O:1]

[#6:6]-[c;R1:5]1[c:4][c:3][c:2](-[#8:1]([H]))[o:7]1
[#6:6]-[#6:5](=[O:7])-[#6:4]-[#6:3]-[#6:2](-[#8-])=[O:1]